Possible Homo sapiens genes, matched automatically to the figure's text: WDTC1, DGAT1

Caption: Plastidic intersection of the shikimate pathway, the methyl erythritol phosphate pathway, and lipogenesis. The shikimate pathway, methyl erythritol phosphate (MEP) pathway, and fatty acid synthesis are localized in plastids, and share phosphoenolpyruvate and pyruvate as common biosynthetic precursors. The biosynthesis of triacylglycerols occurs in the endoplasmic reticulum. Arabidopsis Genome Initiative numbers in red indicate that the corresponding gene is downregulated in Arabidopsis wri1 developing embryos, or upregulated in transgenic plants constitutively expressing the WRI1 transcription factor. AGI numbers in black indicate that the expression of the corresponding gene is WRI1-independent. AGI numbers in blue indicate that no transcriptomic data was available. Abbreviations: DGAT1, acylCoA:diacylglycerol acyltransferase 1; E4P, erythrose 4-phosphate; G3P, glyceraldehyde 3-phosphate; phytyl-PP, phytyl pyrophosphate.
Paper: Vitamin E Biosynthesis and Its Regulation in Plants. Laurent Mène-Saffrané. Antioxidants (Basel). 2018 Jan;7(1):2. PMC5789312, F4
Pathway figure: Plastidic intersection of the shikimate pathway, the methyl erythritol phosphate pathway, and lipogenesis
